SERPIND1: pathway-derived functional interactions
Reactome functional interaction network. Organism: Homo sapiens.

- SERPIND1 acts on and is acted on by [activation, catalysis, same complex, shared input] FAM20C.
- SERPIND1 inhibits (-) [inhibition] F11, F13A1, F13B, F5, F8, GP1BA, GP1BB, GP5, GP9, VWF.
- SERPIND1 inhibits (-) and is acted on by [activation, inhibition] FGA, FGB, FGG.
- SERPIND1 is acted on by [activation] FAM20A.
- SERPIND1 is acted on by [expression control] FOSL1.
- SERPIND1 is functionally linked, without direction, to [same complex, same reaction, shared input] F2.
- SERPIND1 is functionally linked, without direction, to [same reaction] SERPINE2.